nr5a1a (ZFIN:ZDB-GENE-010504-1)
GO-CAM causal activity model. Organism: Danio rerio.

Annotated activities:
- nr5a1a has DNA binding [author statement without traceable support: PMID 15768398]
- nr5a1a has DNA-binding transcription factor activity [direct assay: PMID 14517294]
- nr5a1a acts causally upstream of or within hypothalamus development [mutant phenotype: PMID 12668625]
- nr5a1a acts causally upstream of or within adrenal gland development [mutant phenotype: PMID 12668625]
- nr5a1a acts causally upstream of or within DNA-templated transcription [direct assay: PMID 12668625]
- nr5a1a acts causally upstream of or within positive regulation of transcription by RNA polymerase II [direct assay: PMID 12668625]
- nr5a1a acts causally upstream of or within endocrine pancreas development [mutant phenotype: PMID 20965759]